Curated chemical-gene interactions, Comparative Toxicogenomics Database
Organism: organism not stated

Effects on cell and tissue processes:
- [Linezolid co-treated with the compound] results in increased regulation of blood pressure, in Cardiovascular System (PMID 14531724)

Compound: Pseudoephedrine (MeSH D054199)
